(R)-carnitine (Homo sapiens): relations recorded in HumanCyc
The pairs below are inferred automatically from reactions and complexes. Any citations are for those, not for the pair itself.

(R)-carnitine is used to produce O-acetylcarnitine; O-octanoyl-L-carnitine [PMID 1735445, 1988962, 2355017, 6361812, 7892212, 20413428 and 1 more]; O-palmitoyl-L-carnitine [PMID 1735445, 1988962, 2355017, 6361812, 7892212]; coenzyme A(4-) [PMID 44, 2005, 1735445, 1988962, 2355017, 3759988 and 47 more].
(R)-carnitine reacts with acetyl-CoA(4-) [PMID 3759988, 7829107, 11257506]; long-chain fatty acyl-CoA; octanoyl-CoA(4-) [PMID 1735445, 1988962, 2355017, 6361812, 7892212, 20413428 and 1 more]; palmitoyl-CoA(4-) [PMID 1735445, 1988962, 2355017, 6361812, 7892212].